Organism: Mus musculus

Ligands in cell-cell communication lists:
Crlf1 (Cytokine receptor-like factor 1): listed by Yuzwa 2016

Receptor: Ctf1
Protein name: Cardiotrophin-1